MNXR152661: (3R)-3-hydroxytetradecanoyl-[acyl-carrier-protein]:NADP+ oxidoreductase

Reaction: NADP(+) (MNXM5) + (3R)-3-Hydroxytetradecanoyl-[acyl-carrier protein] (MNXM728567) = 3-Oxotetradecanoyl-[acp] (MNXM728612) + NADPH (MNXM738702)
Not balanced or not checked.
Compounds:
- NADP(+) (MNXM5; chebi:58349), C21H25N7O17P3, charge -3, SMILES NC(=O)C1=CC=C[N+]([C@@H]2O[C@H](COP(=O)([O-])OP(=O)([O-])OC[C@H]3O[C@@H](N4C=NC5=C4N=CN=C5N)[C@H](OP(=O)([O-])[O-])[C@@H]3O)[C@@H](O)[C@H]2O)=C1
- (3R)-3-Hydroxytetradecanoyl-[acyl-carrier protein] (MNXM728567; keggC:C04688), C14H27O2S*, charge 0, SMILES [*]SC(=O)C[C@H](O)CCCCCCCCCCC
- 3-Oxotetradecanoyl-[acp] (MNXM728612; chebi:1655), C14H25O2S*, charge 0, SMILES [*]SC(=O)CC(=O)CCCCCCCCCCC
- NADPH (MNXM738702; chebi:57783), C21H26N7O17P3, charge -4, SMILES NC(=O)C1=CN([C@@H]2O[C@H](COP(=O)([O-])OP(=O)([O-])OC[C@H]3O[C@@H](N4C=NC5=C4N=CN=C5N)[C@H](OP(=O)([O-])[O-])[C@@H]3O)[C@@H](O)[C@H]2O)C=CC1
EC numbers: 1.1.1.-; 1.1.1.100 (3-oxoacyl-[acyl-carrier-protein] reductase); 2.3.1.85 (fatty-acid synthase system); 2.3.1.86 (fatty-acyl-CoA synthase system)

The same reaction in each source database:
- KEGG R04566 ((3R)-3-hydroxytetradecanoyl-[acyl-carrier-protein]:NADP+ oxidoreductase): (3R)-3-Hydroxytetradecanoyl-[acyl-carrier protein] + NADP+ <=> 3-Oxotetradecanoyl-[acp] + NADPH + H+
